Curated chemical-gene interactions, Comparative Toxicogenomics Database
Organism: Drosophila melanogaster

The compound results in decreased phosphorylation of protein:
- sqh (PMID 17509155)

Compound: 1-(6-((3-methoxyestra-1,3,5(10)-trien-17-yl)amino)hexyl)-1H-pyrrole-2,5-dione (MeSH C060229)
